Type: protein
Organism: Homo sapiens

Curated causal relations that act on it:
PPARGC1A (Peroxisome proliferator-activated receptor gamma coactivator 1-alpha) up-regulates the activity of [this protein] (indirect).
  Evidence (PMID 26971449; Homo sapiens): PGC-1 family transcriptional coactivators enhance the activities of the nuclear respiratory factors [this protein] and NRF2, which induce transactivation of many genes encoding mitochondria-specific proteins involved in respiratory chain, mitochondrial DNA transcription/replication and protein import/assembly

PRKAA1 (5'-AMP-activated protein kinase catalytic subunit alpha-1) up-regulates [this protein] (indirect).
  Evidence (PMID 15509864; Homo sapiens): In muscle, it causes increased dna binding by the transcription factors [this protein] (bergeron et al., 2001) and mef2 (zheng et al., 2001), which may be involved in regulation of mitochondrial genes and glut4, respectively.

Regulated entity: NRF1
Identifier: Q16656
Protein name: Nuclear respiratory factor 1